RimabotulinumtoxinB (USAN)
KEGG drug D02735
Also called: Botulinum toxin type B (JAN); Myobloc (TN)

## Properties
Source: Clostridium botulinum B

## Efficacy
Skeletal muscle relaxant

## Diseases
Cervical dystonia

## Targets
SNAP25

## Pathways of the targets
Synaptic vesicle cycle (hsa04721)

## Interactions
Drug interaction

## Class
Musculo-skeletal system agent
DG02029  Muscle relaxant
DG01696  Peripherally-acting muscle relaxant
DG03117  Nondepolarizing neuromuscular blocking agent

## Classification
Anatomical Therapeutic Chemical (ATC) classification > M MUSCULO-SKELETAL SYSTEM > M03 MUSCLE RELAXANTS > M03A MUSCLE RELAXANTS, PERIPHERALLY ACTING AGENTS > M03AX Other muscle relaxants, peripherally acting agents > M03AX01 Botulinum toxin
USP drug classification > Skeletal Muscle Relaxants > Rimabotulinumtoxin B
Drug groups > Musculo-skeletal system agent > DG02029  Muscle relaxant > DG01696  Peripherally-acting muscle relaxant > DG03117  Nondepolarizing neuromuscular blocking agent > DG00772  Botulinum toxin
Target-based classification of drugs > Not elsewhere classified > Organismal systems > Nervous system > SNAP25
New drug approvals in Europe [br08329.html] > European public assessment reports (EPAR) authorised medicine
New drug approvals in Japan [br08318.html] > Drugs with new active ingredients

## Comment
Treatment of Chronic sialorrhea
ATC code: M03AX01
Chemical structure group: DG00772
Product (DG00772): D00783<JP/US> D02735<US> D11405<US> D08957<US> D10012<JP/US> D10949<US>

## Cross-references
CAS: 93384-44-2
PubChem: 47205813
